Leptin receptor signaling
Association of leptin receptor gene Gln223Arg polymorphism with susceptibility to colorectal cancer. Khatoon Karimi, et al. Gastroenterol Hepatol Bed Bench. 2011 Autumn;4(4):192-198. PMC4017430, F1

Leptin receptor signaling. Leptin binding to the long isoform of the leptin receptor results in autophosphorylation and activation of JAK2, which then leads to phosphorylation of tyrosine residues located in the intracellular domain of the leptin receptor (pY-985 and pY-1138). pY-1138 recruits the transcription factor STAT3, which is appears to be crucial in the action of leptin on energy expenditure. STAT3 activation also results in the transcription of the signaling inhibitor SOCS3. Leptin receptor signaling also results in the activation of the IRS-phosphorylation–PI3-kinase pathway, probably through phosphorylation sites on JAK2. SOCS3 attenuates leptin receptor signaling by binding to pY-985 and to JAK2.

Candidate Homo sapiens genes, from OCR of the figure and alias matching: JAK2, SOCS3, STAT3
